Pathway figure: Calcium signaling in cancer metastasis to bone
Paper: Roles of calcium signaling in cancer metastasis to bone. Tianying Xie, et al. Explor Target Antitumor Ther. 2022;3(4):445-462. PMC9446157, F2
Candidate Homo sapiens genes, from OCR of the figure and alias matching: TRPV2, NFATC3, STIM1, S100A11, TRPV6, TRPC1, TRPM7, RACK1, SRC, IGFBP1, IGF1R
Candidate Mus musculus genes, from OCR of the figure and alias matching: Trpv2, Nfatc3, Stim1, S100a11, Trpv6, Trpc1, Trpm7, Rack1, Hif1a, Src, Igfbp1, Igf1r

Caption: Schematic models for Ca2+ channels mediated Ca2+signaling pathways. (a) TRPV2 mediates the secretion of RANKL via the Ca2+-calcineurin-NFATc3 signaling pathway in MM cells to activate osteoclast formation; (b) TRPV6 channels are translocated to the plasma membrane via the STIM1/Orai1 mediated Ca2+/Annexin I/S100A11 pathway. TRPV6 channels activate NFAT and nuclear factor κB (NF-κB) to promote proliferation, apoptosis resistance, and bone metastasis in prostate cancer cells; (c) hypoxia results in TRPM7-dependent hypoxia-inducible factor 1α (HIF-1α) accumulation which activates downstream Annexin I to promote cell migration and invasion in prostate cancer cells; (d) TRPM7 channels activate Src and mitogen-activated protein kinase (MAPK) signaling pathways to induce migration and invasion of breast cancer cells; (e) TRPV6 channels inhibit osteoclast formation by inhibiting the IGF/phosphatidylinositol 3-kinase (PI3K)/protein kinase B (AKT) signaling pathway. HSP90: heat shock protein 90; IGFBP1: insulin like growth factor binding protein 1; IGF1R: insulin like growth factor 1 receptor
